Target: LAT
Organism: Homo sapiens
Identifier: O43561
Protein name: Linker for activation of T-cells family member 1

Regulation collected from pathway and interaction resources:
ZAP70 (Tyrosine-protein kinase ZAP-70) activates LAT [HINT, HPRD, HPRD-phos, KEGG, PhosphoPoint, PhosphoSite, REACH, RLIMS-P, SIGNOR, SPIKE, Sparser, TCRcuration, Wang, iPTMnet, phosphoELM; PMID 11368773, 12186560, 10811803, 15659558, 11395491, 12496416, 15029250, 15100278, 24412752, 24642916, 27896837, 30510001, 33931484, 34161759, 18779373, 22507872, 23150273, 23758320, 24119664, 27700984, 29915297, 31611699, 35095913, 16906159, 15084594, 23109003]
GRB2 (Growth factor receptor-bound protein 2) acts on LAT [BioGRID, Cui2007, DIP, HINT, HPRD, IntAct, KEGG, Lit-BM-17, NetPath, RLIMS-P, SPIKE, Sparser; PMID 8063801, 16906159, 10811803, 12186560, 16938345, 7510700, 7516467, 9489702, 11368773, 17043143, 24265393, 25870599, 16713569]
PLCG1 (1-phosphatidylinositol 4,5-bisphosphate phosphodiesterase gamma-1) acts on LAT [BioGRID, Cui2007, HINT, HPRD, IntAct, KEGG, LMPID, Lit-BM-17, NetPath, REACH, SPIKE; PMID 9729044, 10811803, 11368773, 15696170, 16467851, 16938345, 24642916, 27221712, 9489702, 25870599, 16713569]
SYK (Tyrosine-protein kinase SYK) activates LAT [CellTalkDB, Cui2007, HPRD, KEGG, Li2012, PhosphoPoint, REACH, Reactome, SPIKE, Sparser, Wang, phosphoELM; PMID 16938345, 9891970, 10811803, 11368773, 24782869, 16189514]
ITK (Tyrosine-protein kinase ITK/TSK) activates LAT [BioGRID, HPRD, NCI-PID, PhosphoPoint, SPIKE, Wang, iPTMnet; PMID 10506192, 12186560, 11368773, 9489702]
LCK (Tyrosine-protein kinase Lck) activates LAT [HPRD, PhosphoPoint, REACH, RLIMS-P, Reactome, SIGNOR, Wang, iPTMnet; PMID 12186560, 12359715, 16938345, 27700984]
FCGR2A (Low affinity immunoglobulin gamma Fc region receptor II-a) inhibits LAT [HPRD, SPIKE, Wang; PMID 10781611, 16189514]
PTK2B (Protein-tyrosine kinase 2-beta) acts on LAT [PhosphoSite, Sparser; PMID 28699640, 31189114]
TRAF6 (TNF receptor-associated factor 6) activates LAT [BioGRID, SIGNOR; PMID 25907557, 23514740]
ACP1 (Low molecular weight phosphotyrosine protein phosphatase) acts on LAT [DEPOD; PMID 17537991]
CD244 (Natural killer cell receptor 2B4) activates LAT [HPRD, KEGG, Wang; PMID 12077228]
CD8A (T-cell surface glycoprotein CD8 alpha chain) activates LAT [HPRD, NetPath, SPIKE, Wang; PMID 10562325]
FYN (Tyrosine-protein kinase Fyn) activates LAT [SIGNOR, Wang, iPTMnet; PMID 16938345]
MAP4K1 (Mitogen-activated protein kinase kinase kinase kinase 1) acts on LAT [HPRD, NetPath, PhosphoPoint, SPIKE, Wang; PMID 11279207]
MAPK3 (Mitogen-activated protein kinase 3) inhibits LAT [PhosphoSite, SIGNOR, iPTMnet; PMID 15192708]
MAPK8 (Mitogen-activated protein kinase 8) inhibits LAT [PhosphoSite, SIGNOR, iPTMnet; PMID 15192708]
PTPN1 (Tyrosine-protein phosphatase non-receptor type 1) inhibits LAT [DEPOD, DOMINO, HPRD, InnateDB, SIGNOR, SPIKE, Wang; PMID 12857726]
PTPN6 (Tyrosine-protein phosphatase non-receptor type 6) inhibits LAT [KEGG, Lit-BM-17, Wang; PMID 27221712]
PTPRJ (Receptor-type tyrosine-protein phosphatase eta) inhibits LAT [DEPOD, HPRD, SIGNOR, SPIKE, Wang; PMID 11259588]
SP1 (Transcription factor Sp1) activates LAT [SPIKE; PMID 18343609]
STK25 (Serine/threonine-protein kinase 25) activates LAT [SIGNOR; PMID 30948712]
STK4 (Serine/threonine-protein kinase 4) activates LAT [SIGNOR; PMID 26456820]
Signalling regulators without a cited paper, each inhibits LAT: AMBP, HRC, IVNS1ABP [KEGG]; CD247, CD3D, CD3E [Wang]; PTPN11 [KEGG, Wang]
Signalling regulators without a cited paper, each activates LAT: B2M, CD8B, FCER1A, FCER1G, HLA-A, LYN, MS4A2 [Wang]; SULT2A1 [KEGG]
MYC (Myc proto-oncogene protein) induces transcription of LAT [ENCODE-distal, ExTRI, NTNU.Curated; PMID 22736142]
SP3 (Transcription factor Sp3) induces transcription of LAT [ExTRI, NTNU.Curated; PMID 18343609]
STAT1 (Signal transducer and activator of transcription 1-alpha/beta) induces transcription of LAT [ExTRI, NTNU.Curated; PMID 14982724]
Transcription factors without a cited paper, each induces transcription of LAT: CREB1 [TFactS]
Phosphorylation at Tyr126 by ZAP70 [HPRD, KEA; PMID 11368773]
Phosphorylation at Tyr127 by ZAP70 [HPRD, KEA, PhosphoSite; PMID 11368773]
Phosphorylation at Tyr131 by ZAP70 [HPRD, KEA; PMID 11368773]
Phosphorylation at Tyr132 by ZAP70 [HPRD, KEA, PhosphoSite; PMID 11368773]
Phosphorylation at Thr155 by MAPK8 [PhosphoSite]; MAPK3 [PhosphoSite]
Phosphorylation at Tyr156 by ZAP70 [HPRD, KEA, SIGNOR; PMID 11368773]
Phosphorylation at Tyr161 by ZAP70 [HPRD, KEA, REACH, RLIMS-P, SIGNOR, Sparser; PMID 11368773, 23150273, 23758320, 24119664, 27700984, 29915297, 31611699]
Phosphorylation at Tyr163 by ZAP70 [HPRD, PhosphoSite; PMID 11368773]
Phosphorylation at Tyr168 by ZAP70 [HPRD, PhosphoSite; PMID 11368773]
Phosphorylation at Tyr170 by ZAP70 [HPRD, KEA; PMID 11368773]
Phosphorylation at Tyr171 by ZAP70 [HPRD, KEA, PhosphoSite; PMID 11368773]; PTK2B [PhosphoSite]; PTK2 [PhosphoSite]
Phosphorylation at Thr184 by MAPK8 [SIGNOR; PMID 15192708]; MAPK3 [SIGNOR; PMID 15192708]
Phosphorylation at Tyr190 by ZAP70 [HPRD, KEA; PMID 11368773, 15659558]
Phosphorylation at Thr191 by MAPK8 [PhosphoSite]; MAPK3 [PhosphoSite]
Phosphorylation at Tyr191 by ZAP70 [HPRD, KEA, PhosphoSite; PMID 11368773, 15659558]
Phosphorylation at Tyr200 by ZAP70 [HPRD, KEA, REACH, SIGNOR, Sparser; PMID 11368773, 22507872, 23758320]; FYN [SIGNOR; PMID 16938345]; LCK [Reactome, SIGNOR; PMID 16938345]
Phosphorylation at Tyr207 by ZAP70 [HPRD, PhosphoSite; PMID 11368773]
Phosphorylation at Tyr220 by ZAP70 [HPRD, KEA, REACH, RLIMS-P, SIGNOR, Sparser; PMID 11368773, 15659558, 18779373, 22507872, 23758320, 27700984, 29915297, 35095913]; FYN [SIGNOR; PMID 16938345]; LCK [Reactome, SIGNOR; PMID 16938345]
Phosphorylation at Tyr225 by ZAP70 [HPRD, KEA; PMID 11368773]
Phosphorylation at Tyr226 by ZAP70 [HPRD, KEA, PhosphoSite; PMID 11368773]
Phosphorylation at Tyr227 by ZAP70 [HPRD, PhosphoSite, phosphoELM; PMID 11368773]
Phosphorylation at Tyr255 by ZAP70 [HPRD, KEA, REACH, RLIMS-P, SIGNOR; PMID 11368773, 23758320, 27700984]
Phosphorylation at Tyr262 by ZAP70 [HPRD, PhosphoSite; PMID 11368773]
Binding partners, no direction known: CBL [HPRD, SPIKE, Wang; PMID 8798643, 16713569]; CD4 [HPRD, NetPath, SPIKE, Wang; PMID 10562325, 16189514]; EGFR [HINT, IntAct, Lit-BM-17; PMID 24658140, 25402006, 31980649]; FCGR1A [HPRD, SPIKE; PMID 10781611, 16189514]; GRAP [HINT, HPRD, NetPath, SPIKE; PMID 12186560, 8995379, 9489702, 16713569]; GRAP2 [Cui2007, HPRD, KEGG, NetPath, SPIKE, Wang; PMID 10021361, 10224278, 10811803, 16189514]; LCP2 [HPRD, NetPath, SPIKE, Wang; PMID 9489702, 10224278, 10811803, 16189514]; PLCG2 [HINT, HPRD, Lit-BM-17, SPIKE, Wang; PMID 10469124, 24642916, 27221712, 16189514]; SHB [BioGRID, HPRD, NetPath, SPIKE, Wang; PMID 10488157, 12084069]; SLA [HPRD, NetPath, SPIKE, Wang; PMID 10449770, 16189514]

Intercellular roles and location: intracellular, plasma membrane, plasma membrane transmembrane, receptor, transmembrane
SIGNOR pathways: B-cell activation; Mitochondrial dynamics in T cell exhaustion; T cell activation
NetPath pathways: Kit Receptor; T Cell Receptor (TCR)
SignaLink pathways: T-cell receptor